Relations of Homo sapiens DCTPP1 in Comparative Toxicogenomics Database, through Pathway Commons
This database curates links between chemicals and genes. Its gene-to-gene pairs are inferred by rule, often only because both genes are linked to the same chemical, so the cited papers may not show a direct effect.

DCTPP1 has its expression controlled by NOG [PMID 27188386]; PIK3CA [PMID 20453058].
DCTPP1 has its state changed by AQP7 [PMID 11972053, 32406909]; AQP9 [PMID 11972053, 19341753, 32406909]; AS3MT [PMID 28537708, 32406909]; CTSL [PMID 23968587, 32406909]; GSTO1 [PMID 16930657, 32406909]; OGA; PNP [PMID 12928150, 19248796, 32406909]; SLCO1B1 [PMID 16479312, 32406909].
DCTPP1 is affected by 1-chloro-2,4-dinitrobenzene [PMID 17374397]; 17beta-estradiol [PMID 22574217, 32145629]; 2,3,7,8-tetrachlorodibenzodioxine [PMID 21496263, 33387578]; 4-(ethoxymethylene)-2-phenyloxazol-5-one [PMID 17374397]; CGP 52608 [PMID 28238834]; Cinobufagin [PMID 35447139]; Copper [PMID 20971185]; arsenite(3-) [PMID 32406909]; benzo[a]pyrene [PMID 27901495]; bisphenol A [PMID 30903817, 37567409]; caffeine [PMID 35688186]; carbamazepine [PMID 24752500]; chloropicrin [PMID 26352163]; cobalt dichloride [PMID 19376846]; copper(II) sulfate [PMID 19549813]; coumestrol [PMID 19167446]; crocidolite asbestos [PMID 29523930]; cyclosporin A [PMID 25562108]; diclofenac [PMID 24752500]; dioxygen [PMID 26516004]; disodium selenite [PMID 18175754]; dorsomorphin [PMID 27188386]; doxorubicin [PMID 29803840]; enzyme inhibitor [PMID 23301498]; hydrogen peroxide [PMID 20044591].
DCTPP1 is affected by ivermectin [PMID 32959892]; nickel sulfate [PMID 17374397]; paracetamol [PMID 21420995]; sodium arsenite [PMID 28595984, 34032870]; sunitinib [PMID 31533062]; temozolomide [PMID 31758290]; testosterone [PMID 33359661]; thapsigargin [PMID 22378314]; tunicamycin [PMID 22378314]; urethane [PMID 28818685]; valproic acid [PMID 23179753, 25979313, 26272509, 27188386].
DCTPP1 is in a complex with G3BP1; RORA.